The Uncharacterized Bacterial 10 - 13 TMS Protein (UBP2) Family (TC 9.B.239)

Transporter Classification Database family. Class 9: Incompletely Characterized Transport Systems; subclass 9.B: Putative transport proteins. Superfamily: Glycosyl/Acyl Transferase (GAT) Superfamily.

The Uncharacterized Bacterial 10 - 13 TMS Protein (UBP2) Family This family consists of proteins that vary in size and topology (10 - 13 TMSs) and may be distantly related to the family with TC# 9.B.142, a family of glycosyl transferases, but this is not established. NCBI BLAST searches bring up many homologues in both cultered and uncultured bacteria. It contains no recognizable Pfam domains.